yfmP regulon
Bacillus subtilis 168, SubtiWiki

transcription repressor (MerR family)

Locus: BSU_07390

Repressed targets (2):
Operon yfmP-yfmO
  - yfmP (BSU_07390), transcription repressor (MerR family)
  - yfmO (BSU_07400), unknown
